MNXR183407: nucleoside triphosphate phosphohydrolase (nucleoside monophosphoate-forming)

Reaction: NTP (MNXM729018) + 2 H2O (WATER) = Nucleoside 5'-phosphate (MNXM737913) + 2 phosphate (MNXM9)
Not balanced or not checked.
Compounds:
- NTP (MNXM729018; seedM:cpd00173), C5H9O13P3*, charge -3, SMILES [*][C@@H]1O[C@H](COP(=O)([O-])OP(=O)([O-])OP(=O)([O-])O)[C@@H](O)[C@H]1O
- H2O (WATER; mnx:WATER), H2O, charge 0, SMILES [H]O[H]
- Nucleoside 5'-phosphate (MNXM737913; seedM:cpd00821), C5H8O7P*, charge -2, SMILES [*][C@@H]1O[C@H](COP(=O)([O-])[O-])[C@@H](O)[C@H]1O
- phosphate (MNXM9; chebi:43474), HO4P, charge -2, SMILES [H]OP(=O)([O-])[O-]

The same reaction in each source database:
- ModelSEED rxn40240 (nucleoside triphosphate phosphohydrolase (nucleoside monophosphoate-forming)): 2 H2O + NTP = 2 Phosphate + 3 H+ + Nucleoside 5'-phosphate
